Multilevel map connecting genes via pathways to hallmarks
A multilevel pan-cancer map links gene mutations to cancer hallmarks. Theo A. Knijnenburg, et al. Chin J Cancer. 2015;34:48. PMC4593384, F1

Multilevel map connecting genes via pathways to hallmarks. a Illustration of the automated process that links genes to pathways and to hallmarks. Left A pathway from the Pathway Interaction Database (PID). All genes marked with an orange star are upstream of the Gene ontology (GO) process “negative regulation of apoptotic process” (red box). (The text of the protein complexes and GO processes are not meant to be readable.) Middle A part of the GO hierarchy. The GO process “negative regulation of apoptotic process” is associated with the more general GO process “regulation of programmed cell death” (blue box), which is representative of the cancer hallmark “resisting cell death.” Right Mapping between each hallmark and one or more general GO terms. b Depiction of the multilevel map, which links 1384 genes to 343 pathways and to 10 hallmarks. c A table indicating the number of genes and pathways linked to each of the 10 hallmarks
